A drug

[Properties]
* Formula: C6380H9886N1706O1992S42
* Exact mass: 143617.2994
* Mol weight: 143705.80
* Type: Peptide Monoclonal antibody
* Sequence: (Heavy chain) QVQLVESGGG VVQPGRSLRI SCAVSGFSLT SYGVLWVRQA PGKGLEWLGV IWSGGSTDYN AAFISRLTIS RDNSKSTVYF QMNSLRAEDT AVYYCAREEF GYWGQGTLVT VSSASTKGPS VFPLAPSSKS TSGGTAALGC LVKDYFPEPV TVSWNSGALT SGVHTFPAVL QSSGLYSLSS VVTVPSSSLG TQTYICNVNH KPSNTKVDKK VEPKSCDKTH TCPPCPAPEL LGGPSVFLFP PKPKDTLMIS RTPEVTCVVV DVSHEDPEVK FNWYVDGVEV HNAKTKPREE QYNSTYRVVS VLTVLHQDWL NGKEYKCKVS NKALPAPIEK TISKAKGQPR EPQVYTLPPS REEMTKNQVS LTCLVKGFYP SDIAVEWESN GQPENNYKTT PPVLDSDGSF FLYSKLTVDK SRWQQGNVFS CSVMHEALHN HYTQKSLSLS PGK (Light chain) DIQMTQSPSS LSASVGDRVT ITCRASQDIN NYLNWYQQKP GGAVKLLIYY TSRLHTGVPS RFSGSGSGTD FTLTISSLQP EDIATYYCQQ TNTLPWTFGG GTKLEVKRTV AAPSVFIFPP SDEQLKSGTA SVVCLLNNFY PREAKVQWKV DNALQSGNSQ ESVTEQDSKD STYSLSSTLT LSKADYEKHK VYACEVTHQG LSSPVTKSFN RGEC (Disulfide bridge: H22-H95, H140-H196, H216-L214, H222-H'222, H225-H'225, H257-H317, H363-H421, H'22-H'95, H'140-H'196, H'216-L'214, H'257-H'317, H'363-H'421, L23-L88, L134-L194, L'23-L'88, L'134-L'194)

[Efficacy]
* Antineoplastic

[Targets]
* TNFRSF4 (CD134, OX40)

[Pathways of the targets]
* Cytokine-cytokine receptor interaction (hsa04060)

The drug described above: Cenzestotug (USAN/INN)
KEGG drug D13258

[Classification]
* Target-based classification of drugs > Signaling molecules and receptors > Cytokine receptors > Tumor necrosis factor receptors > TNFRSF4 (CD134, OX40)

[Comment]
* Treatment of solid tumors

[Cross-references]
* CAS: 3014361-58-8
* PubChem: 527701161
